Inhbb: innate immunity interactions
Curated in InnateDB. Organism: Mus musculus.

Complex of 291 interactors (physical association; G3bp1 rna, Mug1 rna, Sepsecs rna, Kif24 rna, Rtn3 rna, Tmem210 rna, Bpifb5 rna, Bcas1 rna, Mamld1 rna, 4933411K16Rik rna, Mfge8 rna, Tead3 rna, Cope rna, P4htm rna, Dnttip1 rna, Rab11fip2 rna, Dnajc10 rna, Src rna, Fbxo28 rna, Fstl4 rna, Mrpl15 rna, Zc3h10 rna, Mob3b rna, Mt4 rna, Bdkrb1 rna, Hmox1 rna, 6030452D12Rik rna, Ubr3 rna, Ikbke rna, Ctnna1 rna, Dcaf7 rna, Kndc1 rna, Camk1g rna, Dcaf5 rna, Hira rna, Ranbp2 rna, Kpnb1 rna, Mink1 rna, BC025446 rna, 1700019G17Rik rna, Ddx17 rna, Taar9 rna, Pgf rna, Mapk8ip2 rna, Rps2 rna, Slc25a4 rna, Chid1 rna, Slc25a1 rna, Pycrl rna, Tmprss3 rna, Gm6460 rna, Draxin rna, Tnxb rna, Fus rna, Rangap1 rna, Stk17b rna, Gtpbp6 rna, Fgfr4 rna, Miox rna, 2310061C15Rik rna, Tnrc6c rna, Nlrc5 rna, Epn1 rna, Dlst rna, Neu1 rna, Asb13 rna, Rere rna, Luc7l2 rna, Srsf1 rna, Ccnc rna, Ebf4 rna, Chd4 rna, Mknk2 rna, Hadh rna, Scarf2 rna, 2310036O22Rik rna, Acsf2 rna, Cxcr4 rna, Ddi2 rna, Mtch2 rna, Zfp692 rna, Ifngr2 rna, March6 rna, Rundc3a rna, Snhg3 rna, Kpna2 rna, Sox15 rna, BC005537 rna, Hdac10 rna, Pcsk7 rna, Npm3 rna, Pfkl rna, Gabarap rna, Serpina10 rna, Ddx51 rna, Sdk2 rna, Csnk1g2 rna, Pi4ka rna, Rnf115 rna, Sumo3 rna, Gnpat rna, Masp2 rna, Tbrg4 rna, Vamp2 rna, Sdf2l1 rna, Alg9 rna, Cth rna, Parvg rna, Tssk5 rna, Sh3rf1 rna, Zranb2 rna, Sec24c rna, Recql5 rna, Psmd6 rna, Parl rna, Rsl24d1 rna, Rnf5 rna, Mdn1 rna, Rab4b rna, Rexo1 rna, Thumpd3 rna, Atp13a2 rna, Pou2af1 rna, Timm23 rna, Chd3 rna, Tmbim6 rna, Ifrd2 rna, Srsf5 rna, Gnas rna, Smg5 rna, Hnrnpab rna, Mal rna, Pex19 rna, Srpr rna, Rnf4 rna, Olfr1163 rna, Traf2 rna, Bap1 rna, Aspa rna, Shisa5 rna, Acaca rna, Ddx50 rna, Olfr684 rna, Rbx1 rna, Coq6 rna, Dtnb rna, Eif4g1 rna, Morc2a rna, Opn5 rna, Anapc2 rna, Lrrc33 rna, Rabggtb rna, Pdia6 rna, Tcf3 rna, Glt8d1 rna, Wdr61 rna, Inhbb rna, Adnp2 rna, Ilf3 rna, Ubp1 rna, Ranbp3 rna, R3hdm1 rna, Mcm7 rna, Xrn2 rna, Hiat1 rna, Mcm4 rna, Pa2g4 rna, P2rx4 rna, Dand5 rna, Slc29a1 rna, Elovl1 rna, Ccna2 rna, Rbm38 rna, Dtymk rna, Appbp2 rna, ORF61 rna, Mef2d rna, Mkrn1 rna, Tkt rna, Ddx49 rna, Dgkz rna, Amy1 rna, Nat10 rna, Ankzf1 rna, Cabin1 rna, Ptp4a2 rna, Lactb2 rna, Pml rna, Imp3 rna, Polr2d rna, Bst2 rna, Emd rna, 2010204K13Rik rna, D4Wsu53e rna, Lrrc71 rna, Rcl1 rna, Arhgap23 rna, Ahcy rna, Bhlhe40 rna, Cyb5r1 rna, Bag3 rna, Ivns1abp rna, Lphn1 rna, Ak2 rna, Spcs3 rna, Tug1 rna, Nedd8 rna, B4galt1 rna, Pitpnm2 rna, 2410001C21Rik rna, Actc1 rna, Rasal1 rna, Rnf123 rna, TDPOZ1 rna, 1300001I01Rik rna, Xrcc6bp1 rna, Rer1 rna, Cyb5b rna, Pcnp rna, Stmn1 rna, Nup62 rna, Gna11 rna, Ncapd2 rna, Dpp7 rna, Vipas39 rna, Arfgap1 rna, Cd72 rna, Mll2 rna, Klhdc2 rna, Mll3 rna, Rmnd1 rna, 2810008D09Rik rna, Wdr77 rna, Slc35c2 rna, Tlk2 rna, Pdcd6 rna, Irf3 rna, Rgl2 rna, Rrnad1 rna, Clk1 rna, BC005624 rna, Zcchc17 rna, Fermt3 rna, Dync1li1 rna, Ing4 rna, Ace rna, Mettl22 rna, Tef rna, Dnaja3 rna, Pafah1b3 rna, Pdcd11 rna, Atp2a1 rna, Sall1 rna, Ctsa rna, Atg4d rna, Rbm6 rna, Slc25a12 rna, Psmb7 rna, Dctn2 rna, Ino80 rna, Chtop rna, Fbxl3 rna, Bmi1 rna, Csnk1d rna, Arl1 rna, Clcn4-2 rna, Tuba3a rna, Oxct1 rna, Trim25 rna, Tbc1d23 rna, Pnp rna, Mbtd1 rna, Trim11 rna, Akt3 rna, Kif1c rna, Prpsap1 rna, Smap2 rna, Larp1 rna, Olfr456 rna, Supt4h1 rna, Spata2 rna, Uhrf1bp1l rna, Sae1 rna). rna immunoprecipitation, B cell, spleen, PMID 23553835